One subsystem of Lesiczka2024 - Genome-scale Metabolic Model Midichloria mitochondrii (BioModels MODEL2404170001), a genome-scale metabolic model of Candidatus Midichloria mitochondrii: 7 reactions and 7 genes.
The model assigns no subsystems; reactions are grouped by the KEGG pathway of their KEGG reaction, so a group may be only a fragment of its pathway.

1. Aspartate-semialdehyde dehydrogenase, EC 1.2.1.11
   L-Aspartate 4-semialdehyde + NADP+ + Phosphate <=> 4-Phospho-L-aspartate + H+ + NADPH  (cytosol)
   Genes: Ir9_Mm_00900

2. Aspartate kinase, EC 2.7.2.4
   L-Aspartate + ATP <=> 4-Phospho-L-aspartate + ADP  (cytosol)
   Genes: Ir9_Mm_00899 or Ir9_Mm_01343

3. Cysteine transaminase, EC 2.6.1.1, 2.6.1.3
   2-Oxoglutarate + L-Cysteine => L-Glutamate + Mercaptopyruvate  (cytosol)
   Genes: Ir9_Mm_00324

4. L-methionine-S-oxide reductase, EC 1.8.4.13, 1.8.4.14
   L-Methionine Sulfoxide + Reduced thioredoxin => H2O + L-Methionine + Oxidized thioredoxin  (cytosol)
   Genes: Ir9_Mm_01274

5. Methionine adenosyltransferase, EC 2.5.1.6
   ATP + H2O + L-Methionine => S-Adenosyl-L-methionine + Phosphate + Diphosphate  (cytosol)
   Genes: Ir9_Mm_01267

6. Homocysteine S-methyltransferase, EC 2.1.1.10
   S-Adenosyl-L-methionine + L-Homocysteine => S-Adenosyl-L-homocysteine + H+ + L-Methionine  (cytosol)
   Genes: Ir9_Mm_00581

7. Serine O-acetyltransferase, EC 2.3.1.30
   Acetyl-CoA + L-Serine <=> O-Acetyl-L-serine + CoA  (cytosol)

Subsystem: Cysteine and methionine metabolism